bromide + H2O2 = hypobromite + H2O
Rhea reaction RHEA:66016

Left side:
- bromide: CHEBI:15858; formula Br, charge -1; SMILES [Br-]
- H2O2 [hydrogen peroxide]: CHEBI:16240; formula H2O2, charge 0; SMILES OO
Right side:
- hypobromite: CHEBI:29250; formula BrO, charge -1; SMILES [O-]Br
- H2O [water]: CHEBI:15377; formula H2O, charge 0; SMILES O
Reaction SMILES (left to right): [Br-].[H]OO[H]>>[O-]Br.[H]O[H]
Status: approved, chemically balanced.
Comment: RHEA:66016 part of RHEA:66008 RHEA:66016 part of RHEA:66020 RHEA:66016 part of RHEA:69360

Enzymes curated in Swiss-Prot (13 proteins, 8 organisms):
- Drosophila melanogaster (Fruit fly): Pxn, Peroxidasin (Q9VZZ4; physiological direction left-to-right; experimental; PMID:22842973)
- Equus caballus (Horse): EPX, Eosinophil peroxidase (F6RBT1; physiological direction left-to-right; experimental; PMID:11485572)
- Homo sapiens (Human): MPO, Myeloperoxidase (P05164; physiological direction left-to-right; experimental; PMID:16125131, PMID:17438335); EPX, Eosinophil peroxidase (P11678; physiological direction left-to-right; experimental; PMID:11112545, PMID:7852368); PXDN, Peroxidasin homolog (Q92626; physiological direction left-to-right; experimental; PMID:22842973, PMID:25713063, PMID:27697841, PMID:28154175, PMID:29982533, PMID:32571911)
- Mus musculus (Mouse): Mpo, Myeloperoxidase (P11247; physiological direction left-to-right; by similarity); Epx, Eosinophil peroxidase (P49290; physiological direction left-to-right; by similarity); Pxdn, Peroxidasin homolog (Q3UQ28; physiological direction left-to-right; experimental; PMID:22842973, PMID:29626421, PMID:32571911, PMID:32675287, PMID:28424209, PMID:31817535)
- Caenorhabditis briggsae: pxn-1, Peroxidasin homolog (A8WQH2; physiological direction left-to-right; by similarity)
- Caenorhabditis elegans: pxn-2, Peroxidasin homolog pxn-2 (G5EG78; physiological direction left-to-right; by similarity); pxn-1, Peroxidasin homolog pxn-1 (Q1ENI8; physiological direction left-to-right; by similarity)
- Sus scrofa (Pig): EPX, Eosinophil peroxidase (P80550; physiological direction left-to-right; by similarity)
- Xenopus tropicalis (Western clawed frog) (Silurana tropicalis): pxdn, Peroxidasin (A4IGL7; physiological direction left-to-right; by similarity)

Literature: PMID:22842973, PMID:32571911, PMID:28154175
